FLT1 (fms-related tyrosine kinase 1 (vascular endothelial growth factor/vascular permeability factor receptor))
Signalling relations curated in SPIKE. Organism: Homo sapiens.

- Member of: RTKs (family)
- Upstream: HIF-1 activates (+) FLT1 by transcription regulation [Hirota 2002, PMID 14517667]
- Upstream: SMYD3 activates (+) FLT1 by methylation [Sims 2008, PMID 18784729]
- Upstream: HHEX regulates (effect not stated) FLT1 by transcription regulation [Nakagawa 2003, PMID 12588764]
- Interacts with: VEGFA (Y2H) [PMID 17145710]; LDLR [PMID 17962812]; CBL [PMID 18273061]; PGF (Y2H) [PMID 17145710]